Pathway figure: Multi-Dimensional Molecular Regulation of Trichome Development in Arabidopsis and Cotton
Paper: Multi-Dimensional Molecular Regulation of Trichome Development in Arabidopsis and Cotton. Yanan Wang, et al. Front Plant Sci. 2022;13:892381. PMC9021843, F1
Text mining of the figure suggests these Homo sapiens genes: TCL1A, ZBTB14, LMO1, ODR4, LMO2, SIM2, KLHL41, RASD2

Caption: Core regulators controlling Arabidopsis trichome development and cotton fiber development. (A) Key regulators are involved in Arabidopsis trichome development. GL1-GL3/EGL3-TTG1 is the core complex to regulate Arabidopsis trichome initiation, which is needed for the activation of GL2/TTG2. C2H2 zinc finger proteins GIS3, ZFP5, and ZFP6 that regulate trichome initiation through GA and CK signalling (). GL2 function partially redundant with TTG2, downstream of the GL1-GL3/EGL3-TTG1 in trichome initiation. Single-repeat MYBs TRY, CPC, ETC1, and TCL1 prevent the formation of GL1-GL3/EGL3-TTG1 complex. TEM2 significantly represses the expression GL1 and EGL3 to inhibit trichome development. Some regulators affect trichome development by endoreduplication pathway. In addition, KAK and RPT2a inhibit the expression of GL3/EGL3 causing reduced trichome branching. In addition to regulating trichome initiation, GL3/EGL3 is also involved in trichome branching. TCP4 suppresses trichome branching by direct transcriptional activation of GIS (). (B) Key regulators are involved in cotton fiber development. MYB, bHLH, and HD-ZIP TFs are important regulators in cotton fiber development. GhMYB25 and GhMYB25-like have been identified as regulators of fiber initiation, and GhJAZ2 negatively regulates fiber initiation by interacting with GhMYB25-like. GhMML4 is known to regulate the fiber development by binding with GhWDR. GhHD1 regulates fiber initiation, while GhHOX3 regulates fiber elongation. GhHOX3 interacts with GhHD1, enhancing transcriptional activity of GhHOX3. In fiber elongation stage, GhMYB212 directly controls expression of sucrose transporter gene GhSWEET12 (). GhFP1 directly binds to GhDWF4 and GhCPD promoters to activate BR biosynthesis and signaling to regulate fiber elongation. GhMYB7 directly regulates fiber cellulose synthesis by binding to three different cis-elements in the GhCesA4, GhCesA7, and GhCesA8 promoters. GhTCP4 maintains the balance between cotton fiber cell elongation and cell wall synthesis by interacting with GhHOX3.
